Module: Sulfoquinovose degradation, sulfoquinovose => glucose
KEGG module M01051
Type: Pathway module

[Reaction steps]
(1) 6-Sulfo-alpha-D-quinovose => 6-Dehydro-D-glucose + Sulfite. 6-Sulfo-alpha-D-quinovose + Oxygen + 2-Oxoglutarate <=> 6-Dehydro-D-glucose + HSO3- + Succinate + CO2 + H+ (R13723); catalysed by sulfoquinovose dioxygenase (sqoD, K29133).
(2) New starting compound: 6-Sulfo-beta-D-quinovose => 6-Dehydro-D-glucose + Sulfite. 6-Sulfo-beta-D-quinovose + Oxygen + 2-Oxoglutarate <=> 6-Dehydro-D-glucose + HSO3- + Succinate + CO2 + H+ (R13724); catalysed by sulfoquinovose dioxygenase (sqoD, K29133).
(3) 6-Dehydro-D-glucose => D-Glucose. D-Glucose + NADP+ <=> 6-Dehydro-D-glucose + NADPH + H+ (R12997, EC 1.1.1.432); catalysed by 6-dehydroglucose reductase (smoB, squF, K26057).

[Required orthologs, block by block]
(1) [complex of sulfoquinovose monooxygenase (smoC, squD, K26058) + sulfoquinovose monooxygenase component (smoA, K28637)] or sulfoquinovose dioxygenase (sqoD, K29133)
(2) 6-dehydroglucose reductase (smoB, squF, K26057)

[Logical definition]
((K26058+K28637),K29133) K26057

[Pathways]
* Sulfoquinovose metabolism (map00566)
* Metabolic pathways (map01100)
